SCF(TIR1) ubiquitin ligase complex, variant CUL2-RBX1A-ASK11
Organism: Arabidopsis thaliana
Complex Portal accession: CPX-1567
Also called: CRL1 complex; Cullin-RING Ligase 1 complex; Cullin-RING ubiquitin Ligase 1 complex; Cullin-Really Interesting New Gene E3 Ligase 1; Cullin-RING E3 ubiquitin ligase 1; SCF-TIR1 ubiquitin-ligase complex
Assembly: Heterotetramer

SCF-TIR1 is a member of the SCF (Skp1-Cullin-F-box) E3 ubiquitin ligase family, which catalyse the last step of ubiquitination cascade, promoting transfer of ubiquitin from an E2 enzyme to form a covalent bond with a substrate lysine. It perceives auxin signal and degrades Aux/IAA transcription repressors.

Properties: CUL2 is elongated and functions as a scaffold in the complex. ASK11 binds to the N-terminal region of CUL2 and acts as an adapter recruiting the F-box protein TIR1 which binds to indole-3-acetic acid (IAA) and the substrate, Aux/IAA transcription repressors. RBX1A binds to the C-terminal cullin-homology domain of CUL2 and recruits E2 enzyme. The leucine-rich repeat domain of TIR1 contains an inositol hexakisphosphate co-factor and recognizes auxin and the Aux/IAA polypeptide substrate through a single surface pocket. Anchored to the base of the TIR1 pocket, auxin binds to a partially promiscuous site. Docked on top of auxin, the Aux/IAA substrate peptide occupies the rest of the TIR1 pocket and completely encloses the hormone-binding site. By filling in a hydrophobic cavity at the protein interface, auxin enhances the TIR1-substrate interactions by acting as a molecular glue.

Gene Ontology: response to auxin (GO:0009733); SCF ubiquitin ligase complex (GO:0019005); auxin-activated signaling pathway (GO:0009734)

Components:
myo-inositol hexakisphosphate (CHEBI:17401), 1 copy
zinc(2+) (CHEBI:29105), 3 copies
ASK11 (SKP1-like protein 11, UniProt O49484), 1 copy
TIR1 (Protein TRANSPORT INHIBITOR RESPONSE 1, UniProt Q570C0), 1 copy
RBX1A (RING-box protein 1a, UniProt Q940X7), 1 copy
CUL2 (Cullin-2, UniProt Q9SRZ0), 1 copy

Ligands: indole-3-acetic acid (IAA) (CHEBI:16411)
EC: 2.3.2.27
Evidence: biological system reconstruction evidence based on inference from background scientific knowledge used in manual assertion (ECO:0005547)
References: PMID 17410169, PMID 21554755